Hepatic BSEP (ABCB11), decreased leads to Bile acid composition in bile and intestine, altered
Key event relationship 3787, AOP-Wiki
Upstream event: Hepatic BSEP (ABCB11), decreased
Downstream event: Bile acid composition in bile and intestine, altered

Part of:
- Intestinal FXR inhibition leading to steatohepatitis via gut‑liver axis dysregulation (AOP 642)